Reaction: 11-dehydrothromboxane B2 (MNXM741656) [side 1] = 11-dehydrothromboxane B2 (MNXM741656) [side 2]
Mass and charge balanced. Transport between compartments.
Compounds:
- 11-dehydrothromboxane B2 (MNXM741656; biggM:CE1447), C20H31O6, charge -1, SMILES CCCCC[C@H](O)C=C[C@H]1OC(=O)C[C@H](O)[C@@H]1C/C=C\CCCC(=O)[O-]

The same reaction in each source database:
- BiGG: 11-dehydrothromboxane B2 [model boundary] = 11-dehydrothromboxane B2 [extracellular]

Names: Exchange of 11-Dehydrothromboxane B2

Source identifiers: BiGG EX_CE1447_e
MetaNetX MNXR156432
